hp26695 (BioModels MODEL2404260001): Pyrimidine metabolism
Organism: an unnamed organism
35 reactions and 23 genes.
The model assigns no subsystems; reactions are grouped by the KEGG pathway of their KEGG reaction, so a group may be only a fragment of its pathway.

reaction | equation | compartment | EC | gene rule | PMID
Dihydroorotase | (S)-Dihydroorotate + H2O <-> N-Carbamoyl-L-aspartate + H+ | cytosol | 3.5.2.3 | pyrC [HP0581] and pyrC' [HP0266] | -
Carbamoyl-phosphate synthase (glutamine-hydrolysing) | 2 ATP C10H12N5O13P3 + L-Glutamine + H2O + Bicarbonate -> 2 ADP C10H12N5O10P2 + Carbamoyl phosphate + L-Glutamate + 2 H+ + Phosphate | cytosol | 6.3.5.5 | carA [HP1237] and carB [HP0919] | -
Aspartate carbamoyltransferase | Carbamoyl phosphate + L-Aspartate -> N-Carbamoyl-L-aspartate + H+ + Phosphate | cytosol | 2.1.3.2 | pyrB [HP1084] | -
Orotidine-5'-phosphate decarboxylase | Orotidine 5'-phosphate + H+ -> UMP + CO2 | cytosol | 4.1.1.23 | pyrF [HP0005] | -
UMP kinase | ATP C10H12N5O13P3 + UMP + H+ <-> ADP C10H12N5O10P2 + UDP C9H11N2O12P2 | cytosol | 2.7.4.14, 2.7.4.22, 2.7.4.4 | pyrH [HP0777] | -
Nucleoside-diphosphate kinase (ATP:UDP) | ATP C10H12N5O13P3 + UDP C9H11N2O12P2 <-> ADP C10H12N5O10P2 + UTP C9H11N2O15P3 | cytosol | 2.7.4.6 | ndk [HP0198] or adk [HP0618] | -
CTP synthase  NH3 | ATP C10H12N5O13P3 + Ammonium + UTP C9H11N2O15P3 -> ADP C10H12N5O10P2 + CTP C9H12N3O14P3 + Phosphate + 2 H+ | cytosol | 6.3.4.2 | pyrG [HP0349] | -
DCTP deaminase | CTP C9H12N3O14P3 + H2O + H+ -> Ammonium + UTP C9H11N2O15P3 | cytosol | 3.5.4.13 | dcd [HP0372] | -
Nucleoside triphosphate pyrophosphorylase (utp) | H2O + UTP C9H11N2O15P3 -> Diphosphate + 2 H+ + UMP | cytosol | 3.6.1.19, 3.6.1.8 | HP1240 | -
CTP synthase (glutamine) | ATP C10H12N5O13P3 + L-Glutamine + H2O + UTP C9H11N2O15P3 -> ADP C10H12N5O10P2 + CTP C9H12N3O14P3 + L-Glutamate + 2 H+ + Phosphate | cytosol | 6.3.4.2 | pyrG [HP0349] | -
Nucleoside-diphosphate kinase (ATP:CDP) | CDP C9H12N3O11P2 + ATP C10H12N5O13P3 <-> ADP C10H12N5O10P2 + CTP C9H12N3O14P3 | cytosol | 2.7.4.6 | ndk [HP0198] or adk [HP0618] | -
Nucleoside triphosphate pyrophosphorylase (ctp) | H2O + CTP C9H12N3O14P3 -> Diphosphate + 2 H+ + CMP | cytosol | 3.6.1.-, 3.6.1.65, 3.6.1.8 | HP1240 | -
Ribonucleoside-diphosphate reductase (UDP) | Reduced thioredoxin + UDP C9H11N2O12P2 -> DUDP C9H11N2O11P2 + H2O + Oxidized thioredoxin | cytosol | 1.17.4.1 | nrdA [HP0680] and nrdB [HP0364] | -
Nucleoside-diphosphate kinase (ATP:dUDP) | DUDP C9H11N2O11P2 + ATP C10H12N5O13P3 <-> ADP C10H12N5O10P2 + DUTP C9H11N2O14P3 | cytosol | 2.7.4.6 | ndk [HP0198] or adk [HP0618] | -
DUTP diphosphatase | DUTP C9H11N2O14P3 + H2O -> DUMP + 2 H+ + Diphosphate | cytosol | 3.6.1.19, 3.6.1.23 | dut [HP0865] | -
Uridylate kinase (dUMP) | ATP C10H12N5O13P3 + DUMP + H+ -> ADP C10H12N5O10P2 + DUDP C9H11N2O11P2 | cytosol | 2.7.4.4, 2.7.4.9 | tmk [HP1474] | -
Thioredoxin reductase (NADPH) | H+ + NADPH + Oxidized thioredoxin -> NADP+ + Reduced thioredoxin | cytosol | 1.6.4.5, 1.8.1.9 | trxB [HP0825] or HP1164 | -
Ribonucleoside-diphosphate reductase (CDP) | CDP C9H12N3O11P2 + Reduced thioredoxin -> DCDP C9H12N3O10P2 + H2O + Oxidized thioredoxin | cytosol | 1.17.4.1 | nrdA [HP0680] and nrdB [HP0364] | -
Nucleoside-diphosphate kinase (ATP:dCDP) | DCDP C9H12N3O10P2 + ATP C10H12N5O13P3 <-> ADP C10H12N5O10P2 + DCTP C9H12N3O13P3 | cytosol | 2.7.4.6 | ndk [HP0198] or adk [HP0618] | -
DCTP deaminase | DCTP C9H12N3O13P3 + H2O + H+ -> DUTP C9H11N2O14P3 + Ammonium | cytosol | 3.5.4.13 | dcd [HP0372] | -
Nucleoside triphosphate pyrophosphorylase (dctp) | H2O + DCTP C9H12N3O13P3 -> Diphosphate + 2 H+ + DCMP | cytosol | 3.6.1.12, 3.6.1.65, 3.6.1.9 | HP1240 | -
5'-nucleotidase (dCMP) | DCMP + H2O -> Phosphate + Deoxycytidine | cytosol | 3.1.3.-, 3.1.3.5 | surE [HP0930] | -
Deoxycytidine deaminase | Deoxycytidine + H2O + H+ -> Deoxyuridine + Ammonium | cytosol | 3.5.4.14, 3.5.4.5 | HP1505 | -
Deoxyuridine phosphorylase | Deoxyuridine + Phosphate <-> 2-Deoxy-D-ribose 1-phosphate + Uracil | cytosol | 2.4.2.1, 2.4.2.23, 2.4.2.3, 2.4.2.4 | deoD [HP1178] | -
Uracil phosphoribosyltransferase | 5-Phospho-alpha-D-ribose 1-diphosphate + Uracil -> Diphosphate + UMP + H+ | cytosol | 2.4.2.9 | - | -
Pyrimidine-nucleoside phosphorylase (uracil) | Phosphate + Uridine <-> Alpha-D-Ribose 1-phosphate + Uracil | cytosol | 2.4.2.2, 2.4.2.3 | - | -
Orotate phosphoribosyltransferase | Orotidine 5'-phosphate + Diphosphate + H+ <-> Orotate + 5-Phospho-alpha-D-ribose 1-diphosphate | cytosol | 2.4.2.10 | pyrE [HP1257] | -
Thymidine kinase (ATP:thymidine) | Thymidine + ATP C10H12N5O13P3 -> ADP C10H12N5O10P2 + DTMP + H+ | cytosol | 2.7.1.21 | tmk [HP1474] | -
DTMP kinase | DTMP + ATP C10H12N5O13P3 + H+ <-> DTDP C10H13N2O11P2 + ADP C10H12N5O10P2 | cytosol | 2.7.4.12, 2.7.4.13, 2.7.4.9 | tmk [HP1474] | -
Nucleoside-diphosphate kinase (ATP:dTDP) | ATP C10H12N5O13P3 + DTDP C10H13N2O11P2 <-> ADP C10H12N5O10P2 + DTTP C10H13N2O14P3 | cytosol | 2.7.4.6 | ndk [HP0198] or adk [HP0618] | -
Cytidylate kinase (CMP) | ATP C10H12N5O13P3 + CMP + H+ <-> ADP C10H12N5O10P2 + CDP C9H12N3O11P2 | cytosol | 2.7.4.14, 2.7.4.25 | - | -
2',3'-cyclic-nucleotide phosphodiesterase (UMP) (periplasm) | 2',3'-Cyclic UMP + H2O <-> 3 UMP + H+ | periplasm | 3.1.4.16 | HP0104 | -
3'-nucleotidase (UMP) (periplasm) | 3 UMP + H2O <-> Phosphate + Uridine | periplasm | 3.1.3.6 | HP0104 | -
2',3'-cyclic-nucleotide phosphodiesterase (CMP) (periplasm) | 2',3'-Cyclic CMP + H2O -> 3 CMP + H+ | periplasm | 3.1.4.16 | HP0104 | -
3'-nucleotidase (CMP) (periplasm) | 3 CMP + H2O -> Cytidine + Phosphate | periplasm | 3.1.3.6 | HP0104 | -

Genes: pyrG, dcd, pyrC, pyrC', pyrB, carA, carB, tmk, deoD, dut, ndk, adk, pyrF, pyrE, trxB, HP1164, pyrH, nrdA, nrdB, HP0104, HP1240, surE, HP1505